Pathway figure: Abbreviated summary of monocyte activation pathways
Paper: Peripheral Innate Immune Activation Correlates With Disease Severity in GRN Haploinsufficiency. Peter A. Ljubenkov, et al. Front Neurol. 2019;10:1004. PMC6759464, F1
Text mining of the figure suggests these Homo sapiens genes: LBP, CCL18, IL16, CRP, TLR4

Caption: Abbreviated summary of monocyte activation pathways. Proteins depicted as red ovals were selected as candidate markers of monocyte activation. Bacterial lipopolysaccharide (LPS) requires the presence of LBP (lipopolysaccharide binding protein) and sCD14 (soluble cluster of differentiation 14), to TLR4 (toll-like receptor 4) and the NF-κB (nuclear factor kappa-light-chain-enhancer of activated B cells) (). Activating monocytes cleave surface CD163 (Cluster of Differentiation 163) in to a soluble form (sCD163) (). Monocytes may also be activated by pathogen-associated molecular patterns (PAMPS) which lead to release IL-18 via the inflammasome pathway (). Classical monocytes (CD14+, CD16−) eventually transition to intermediate (CD14+CD16+) and eventually non-classical monocytes (CD14low, CD16+) (), the latter of which are a source of CCL18 (chemokine C-C motif ligand 18) ().
